protein kinase inhibitor peptide
Homo sapiens, Comparative Toxicogenomics Database, MeSH C061479

Interactions in context:
- protein kinase inhibitor peptide inhibits the reaction [Bucladesine results in increased activity of SOD2 protein] (PMID 12093828)
- protein kinase inhibitor peptide inhibits the reaction [[Estradiol co-treated with Medroxyprogesterone Acetate] results in increased activity of SOD2 protein] (PMID 12093828)
